SH3GL1 (SH3 domain containing GRB2 like 1, endophilin A2)
Homo sapiens, PhosphoSitePlus regulatory sites

Protein type: Oncoprotein; Vesicle
UniProt: Q99961

Modified sites with a known effect (1):
- Y315 phosphorylation: QPSCKALyDFEPEND | domain SH3_1 | function: molecular association, regulation | protein binding: DYN1 (disrupted) | PMID 16054026
